PPP1R15B: innate immunity interactions
Curated in InnateDB. Organism: Homo sapiens.

RAD21 interacts with PPP1R15B (physical association). two hybrid, PMID 22145905